danaparoid
Rattus norvegicus, Comparative Toxicogenomics Database, MeSH C035838

Interactions in context:
- danaparoid results in decreased cleavage of and results in decreased activity of F2 protein (PMID 8446935)
